SUF10 (SGD:S000006679)
GO-CAM causal activity model. Organism: Saccharomyces cerevisiae S288C.

Annotated activities:
- SUF10 acts in translational elongation [curator inference: PMID 9023104]
- SUF10 has triplet codon-amino acid adaptor activity [match to sequence model: PMID 9023104]
Other statements:
- SUF10 (located in cytosol) [curator inference: PMID 9023104]